Reaction: (2E)-dodecenoyl-CoA [side 1] = (2E)-dodecenoyl-CoA [side 2]
Mass and charge balanced. Transport between compartments.

The same reaction in each source database:
- BiGG: Trans-Dodec-2-enoyl-CoA [model boundary] = Trans-Dodec-2-enoyl-CoA [cytosol]
- ModelSEED: (2E)-Dodecenoyl-CoA [inside] = (2E)-Dodecenoyl-CoA [outside]

Names: Sink for Trans-Dodec-2-Enoyl Coenzyme A; R_Intracellular_2_trans_Dodecenoyl_CoA__transport_between_cytosol_and_peroxisome; R_Intracellular_2_trans_Dodecenoyl_CoA_transport; R_cxTrasport_C03221; TR_met626_c_p; TR_met626_c_m

Source identifiers: BiGG SK_dd2coa_c, ModelSEED rxn31572, ModelSEED rxn33814, ModelSEED rxn33816
MetaNetX MNXR190390
